Reaction: a caspase-4 substrate (MNXM1089707) + H2O (WATER) = L-asparto group (MNXM59320) + N-terminal L-alpha-amino-acid residue (MNXM729029)
Not balanced or not checked.
Compounds:
- a caspase-4 substrate (MNXM1089707; metacycM:Caspase-4-Substrates), C6H6N2O4*3, charge -1, SMILES [*]N[C@@H](CC(=O)[O-])C(=O)N[C@@H]([*])C([*])=O
- H2O (WATER; mnx:WATER), H2O, charge 0, SMILES [H]O[H]
- L-asparto group (MNXM59320; chebi:32465), C4H6NO4*, charge 0, SMILES [*]N[C@@H](CC(=O)O)C(=O)O
- N-terminal L-alpha-amino-acid residue (MNXM729029; chebi:78597), C2H4NO*2, charge 1, SMILES [*]C(=O)[C@H]([*])[NH3+]

The same reaction in each source database:
- MetaCyc: a caspase-4 substrate + H2O => a peptide with a C-terminal L-aspartate + a peptide

Names: caspase-4
EC numbers: 3.4.22.57 (caspase-4)
Source identifiers: MetaCyc 3.4.22.57-RXN
MetaNetX MNXR151134
